carbon tetrachloride degradation II

Organisms with evidence: Neomoorella thermoacetica, Methanosarcina thermophila, Rhodospirillum rubrum
Source: MetaCyc
The source copy stores no step order; order and directions below are inferred from shared metabolites.

Steps:
1. 2 carbon tetrachloride + a reduced unknown electron carrier => 2 trichloromethyl radical + 2 chloride + an oxidized unknown electron carrier + 2 H+ (RXN-8401)
   enzyme: corrinoid/iron-sulfur protein [Moorella thermoacetica], encoded by acsD (Q07341) + acsC (Q07340)
2. 2 trichloromethyl radical + a reduced unknown electron carrier => 2 dichlorocarbene + 2 chloride + an oxidized unknown electron carrier + 2 H+ (RXN-8406; spontaneous)
3. dichlorocarbene + H2O => 2 H+ + carbon monoxide + 2 chloride (RXN-8407; spontaneous)
4. carbon monoxide + H2O + 2 oxidized ferredoxin [iron-sulfur] cluster <=> CO2 + 2 reduced ferredoxin [iron-sulfur] cluster + 2 H+ (EC 1.2.7.4; 1.2.7.4-RXN)
   enzyme: carbon-monoxide dehydrogenase [Methanosarcina thermophila], encoded by cdhA1 (Q08368) + cdhB1 (P72020); cofactors: a [4Fe-4S] iron-sulfur cluster, Ni2+, Zn2+; inhibited by hydrogen cyanide
   enzyme: carbon-monoxide dehydrogenase [Rhodospirillum rubrum], encoded by cooS (P31896) + cooF (P31894); cofactors: C-cluster, a [4Fe-4S] iron-sulfur cluster; inhibited by oxygen
   enzyme: carbon monoxide dehydrogenase (ferredoxin) [Moorella thermoacetica], encoded by acsA (P27989); cofactors: a [4Fe-4S] iron-sulfur cluster, C-cluster
5. dichlorocarbene + 2 H2O => 3 H+ + formate + 2 chloride (RXN-8408; spontaneous)
   follows step 2
6. formate + NADP+ <=> CO2 + NADPH (EC 1.17.1.10; FORMATE-DEHYDROGENASE-NADP+-RXN)
   enzyme: NADP-dependent formate dehydrogenase [Moorella thermoacetica], encoded by fdhA (P77908) + fdhB (P77907); cofactors: bis(guanylyl tungstenpterin) cofactor, selenide; activated by an iron-sulfur cluster (allosteric)

Genes (9): acsD, acsC, cdhA1, cdhB1, cooS, cooF, acsA, fdhA, fdhB

Identifier: PWY-5372
Pathway class: Carbon Tetrachloride Degradation
Expected taxonomic range: Methanobacteria; Pseudomonadota; Bacillota
Key reactions: corrinoid/iron-sulfur protein
